Reaction catalysed:
- punicalagin = punicalin + ellagic acid
Rhea reactions: punicalagin = punicalin + ellagic acid (RHEA:86027)

Swiss-Prot proteins (1 in 1 organisms):
- Aspergillus niger (strain ATCC MYA-4892 / CBS 513.88 / FGSC A1513): An01g14940 (A2QBE3)

This is EC 3.1.1.124, ellagitannin acyl hydrolase.
Other names: ellagitannase; ellagitannin acyl esterase
Class: Hydrolases (EC 3.-.-.-) > Acting on ester bonds (EC 3.1.-.-) > Carboxylic ester hydrolases (EC 3.1.1.-)
Comments:
- The enzyme, which has been isolated from the fungus Aspergillus niger, catalyzes a step in the degradation of ellagitannins such as punicalagin, which are phenolic compounds occurring in pomegranates and some tropical trees.
- It hydrolyzes ester bonds between the D-glucose core and the hexahydroxydiphenic acid groups of ellagitannins, releasing hexahydroxydiphenic acid that undergoes spontaneous lactonization to form ellagic acid.
- Unlike EC 3.1.1.20, it does not act on gallotannins.
- More recent studies suggest that the activity may be catalyzed by EC 3.1.4.3.
